MNXR165533: UDP-N-acetylmuramoylpentapeptide-lysine N(6)-alanyltransferase

Reaction: tRNA(Ala) (MNXM1091267) + UDP-N-acetyl-alpha-D-muramoyl-L-alanyl-gamma-D-glutamyl-N(6)-(L-alanyl)-L-lysyl-D-alanyl-D-alanine (MNXM739169) = UDP-N-acetyl-alpha-D-muramoyl-L-alanyl-gamma-D-glutamyl-L-lysyl-D-alanyl-D-alanine (MNXM730303) + L-Alanyl-tRNA(Ala) (MNXM741209)
Not balanced or not checked.
Compounds:
- tRNA(Ala) (MNXM1091267; rheaG:9657)
- UDP-N-acetyl-alpha-D-muramoyl-L-alanyl-gamma-D-glutamyl-N(6)-(L-alanyl)-L-lysyl-D-alanyl-D-alanine (MNXM739169; chebi:71358), C43H67N10O27P2, charge -3, SMILES CC(=O)N[C@H]1[C@@H](OP(=O)([O-])OP(=O)([O-])OC[C@H]2O[C@@H](N3C=CC(=O)NC3=O)[C@H](O)[C@@H]2O)O[C@H](CO)[C@@H](O)[C@@H]1OC(C)C(=O)N[C@@H](C)C(=O)N[C@H](CCC(=O)N[C@@H](CCCCNC(=O)[C@H](C)[NH3+])C(=O)N[C@H](C)C(=O)N[C@H](C)C(=O)[O-])C(=O)[O-]
- UDP-N-acetyl-alpha-D-muramoyl-L-alanyl-gamma-D-glutamyl-L-lysyl-D-alanyl-D-alanine (MNXM730303; chebi:70758), C40H62N9O26P2, charge -3, SMILES CC(=O)N[C@H]1[C@@H](OP(=O)([O-])OP(=O)([O-])OC[C@H]2O[C@@H](N3C=CC(=O)NC3=O)[C@H](O)[C@@H]2O)O[C@H](CO)[C@@H](O)[C@@H]1O[C@H](C)C(=O)N[C@@H](C)C(=O)N[C@H](CCC(=O)N[C@@H](CCCC[NH3+])C(=O)N[C@H](C)C(=O)N[C@H](C)C(=O)[O-])C(=O)[O-]
- L-Alanyl-tRNA(Ala) (MNXM741209; biggM:alatrna), C13H18N6O4*, charge 1, SMILES [*]CC1OC(N2C=NC3=C2N=CN=C3N)C(OC(=O)C(C)[NH3+])C1O
EC numbers: 2.3.2.10 (UDP-N-acetylmuramoylpentapeptide-lysine N(6)-alanyltransferase)

The same reaction in each source database:
- Rhea 12432: UDP-N-acetyl-alpha-D-muramoyl-L-alanyl-gamma-D-glutamyl-L-lysyl-D-alanyl-D-alanine + L-alanyl-tRNA(Ala) = UDP-N-acetyl-alpha-D-muramoyl-L-alanyl-gamma-D-glutamyl-N(6)-(L-alanyl)-L-lysyl-D-alanyl-D-alanine + tRNA(Ala) + H(+)
